Arhgap24 (MGI:MGI:1922647)
Organism: Mus musculus
Type: Gene Ontology causal activity model

Annotated activities:
- Arhgap24 has GTPase activator activity [PMID 21911940]
- Arhgap24 acts causally upstream of or within negative regulation of ruffle assembly (occurs in podocyte) [PMID 21911940]
- Arhgap24 acts causally upstream of or within negative regulation of Rac protein signal transduction [PMID 21911940]
- Arhgap24 acts causally upstream of or within activation of GTPase activity [PMID 21911940]
- Arhgap24 acts causally upstream of or within wound healing, spreading of epidermal cells [PMID 21911940]
Other statements:
- Arhgap24 (located in focal adhesion (part of podocyte)) [PMID 21911940]